Organism: Homo sapiens
Source: PhosphoSitePlus regulatory sites

Modified sites with a known effect (1):
- Y129 phosphorylation: WDGEETSyCFKEKSR | function: activity, induced; intracellular localization | process: apoptosis, induced; transcription, induced | PMID 37534182

Protein: SIX2 (SIX homeobox 2)
Protein type: DNA-binding
UniProt: Q9NPC8
